ywhaba (ZFIN:ZDB-GENE-030131-6583)
GO-CAM causal activity model. Organism: Danio rerio.

Annotated activities:
- ywhaba acts causally upstream of or within phagocytosis, engulfment [PMID 21208897]